# O-Glycan biosynthesis
KEGG network variation map nt06013, Homo sapiens
Category: Pathway view; Glycan/glycoprotein metabolism

Members
Mannose type O-glycan biosynthesis, POMT to POMK (N00627): Ser/Thr+Man-P-Dol -- POMT1/2 >> POMGNT2 >> B3GALNT2 >> POMK -> G13092
Mannose type O-glycan biosynthesis, Rib-ol-5P to CDP-Rib-ol (N00698): CTP+Rib-ol-5P -- ISPD -> CDP-Rib-ol
Mannose type O-glycan biosynthesis, FKTN to LARGE (N00699): G13092+CDP-Rib-ol -- FKTN >> FKRP >> TMEM5 >> B4GAT1 >> LARGE1/2 -> G13099

Diseases
Muscular dystrophy-dystroglycanopathy (H02307)

Cross-references
PATH: hsa00515
MD: hsa_M00872
